Protein lipoylation via endogenous pathway in Wolbachia sp. subsp. Brugia malayi (strain TRS)

Class: Protein modification

Sub-pathway: protein N(6)-(lipoyl)lysine from octanoyl-[acyl-carrier-protein]
Step 1 of 2: Octanoyltransferase, gene lipB (Wbm0235), UniProt Q5GT50, EC 2.3.1.181
  octanoyl-[ACP] + L-lysyl-[protein] = N(6)-octanoyl-L-lysyl-[protein] + holo-[ACP] + H(+) [RHEA:17665]
  Location: Cytoplasm
  Function: Catalyzes the transfer of endogenously produced octanoic acid from octanoyl-acyl-carrier-protein onto the lipoyl domains of lipoate-dependent enzymes. Lipoyl-ACP can also act as a substrate although octanoyl-ACP is likely to be the physiological substrate.
  Evidence for the pathway: by sequence model
Step 2 of 2: Lipoyl synthase, gene lipA (Wbm0303), UniProt Q5GSY2, EC 2.8.1.8
  [[Fe-S] cluster scaffold protein carrying a second [4Fe-4S](2+) cluster] + N(6)-octanoyl-L-lysyl-[protein] + 2 oxidized [2Fe-2S]-[ferredoxin] + 2 S-adenosyl-L-methionine + 4 H(+) = [[Fe-S] cluster scaffold protein] + N(6)-[(R)-dihydrolipoyl]-L-lysyl-[protein] + 4 Fe(3+) + 2 hydrogen sulfide + 2 5'-deoxyadenosine + 2 L-methionine + 2 reduced [2Fe-2S]-[ferredoxin] [RHEA:16585]
  Cofactors: [4Fe-4S] cluster
  Location: Cytoplasm
  Evidence for the pathway: by sequence model
